mTORC1 and mTORC2 inhibit insulin receptor signaling by promoting ubiquitination and degradation of IRS1 by the CUL7(FBXW8) complex (Human).
Organism: Homo sapiens
Type: Gene Ontology causal activity model
Gene products: CUL7, FBXW8, IRS1, MAPKAP1, MTOR, RBX1, RPS6KB1

Activities:
1. protein serine/threonine kinase activity, enabled by MTOR [PMID 12087098]
   input: RPS6KB1 [PMID 29750193]
   part of: TORC1 signaling [PMID 12087098]
   directly positively regulates (+) step 2 (RPS6KB1 protein serine/threonine kinase activity) [PMID 12087098]
2. protein serine/threonine kinase activity, enabled by RPS6KB1 [PMID 18952604]
   input: IRS1 [PMID 18952604]
   part of: negative regulation of insulin receptor signaling pathway [PMID 18498745]
   provides input for step 6 (FBXW8 ubiquitin-like ligase-substrate adaptor activity) [PMID 18952604]
3. enzyme-substrate adaptor activity, enabled by MAPKAP1 [GO_REF:0000024]
   input: FBXW8 [GO_REF:0000024]
   part of: TORC2 signaling (part of negative regulation of insulin receptor signaling pathway) [GO_REF:0000024]
   provides input for step 4 (MTOR protein serine/threonine kinase activity) [GO_REF:0000024]
4. protein serine/threonine kinase activity, enabled by MTOR [GO_REF:0000024]
   input: FBXW8 [GO_REF:0000024]
   part of: protein stabilization (part of TORC2 signaling (part of negative regulation of insulin receptor signaling pathway)) [GO_REF:0000024]
   directly positively regulates (+) step 6 (FBXW8 ubiquitin-like ligase-substrate adaptor activity) [GO_REF:0000024]
5. ubiquitin ligase complex scaffold activity, enabled by CUL7 [PMID 18498745]
   part of: ubiquitin-dependent protein catabolic process (part of negative regulation of insulin receptor signaling pathway) [PMID 18498745]
   directly positively regulates (+) step 6 (FBXW8 ubiquitin-like ligase-substrate adaptor activity) [PMID 18498745]
6. ubiquitin-like ligase-substrate adaptor activity, enabled by FBXW8 [PMID 18498745]
   input: IRS1 [PMID 18498745]
   part of: ubiquitin-dependent protein catabolic process (part of negative regulation of insulin receptor signaling pathway) [PMID 18498745]
   directly positively regulates (+) step 7 (RBX1 ubiquitin protein ligase activity) [PMID 18498745]
7. ubiquitin protein ligase activity, enabled by RBX1 [PMID 18498745]
   input: IRS1 [PMID 18498745]
   part of: ubiquitin-dependent protein catabolic process (part of negative regulation of insulin receptor signaling pathway) [PMID 18498745]
   directly negatively regulates (-) step 8 (IRS1 signaling adaptor activity) [PMID 18498745]
8. signaling adaptor activity, enabled by IRS1 [PMID 16878150]
   occurs in: cytoplasm [GO_REF:0000024]
   part of: insulin receptor signaling pathway [PMID 38056462]